MNXR170857: reaction in the MetaNetX namespace

Reaction: N-(acetyl)-sphing-4-enine (MNXM1107513) + 1-octadecanoyl-2-(5Z,8Z,11Z,14Z-eicosatetraenoyl)-sn-glycero-3-phosphocholine (MNXM739502) = 1-(5Z,8Z,11Z,14Z)-eicosatetraenoyl-N-(acetyl)-sphing-4-enine (MNXM146037) + 1-octadecanoyl-sn-glycero-3-phosphocholine (MNXM734086)
Mass and charge balanced.
Compounds:
- N-(acetyl)-sphing-4-enine (MNXM1107513; chebi:46979), C20H39NO3, charge 0, SMILES CCCCCCCCCCCCC/C=C/[C@@H](O)[C@H](CO)NC(C)=O
- 1-octadecanoyl-2-(5Z,8Z,11Z,14Z-eicosatetraenoyl)-sn-glycero-3-phosphocholine (MNXM739502; chebi:74965), C46H84NO8P, charge 0, SMILES CCCCC/C=C\C/C=C\C/C=C\C/C=C\CCCC(=O)O[C@H](COC(=O)CCCCCCCCCCCCCCCCC)COP(=O)([O-])OCC[N+](C)(C)C
- 1-(5Z,8Z,11Z,14Z)-eicosatetraenoyl-N-(acetyl)-sphing-4-enine (MNXM146037; chebi:76080), C40H69NO4, charge 0, SMILES CCCCC/C=C\C/C=C\C/C=C\C/C=C\CCCC(=O)OC[C@H](NC(C)=O)[C@H](O)/C=C/CCCCCCCCCCCCC
- 1-octadecanoyl-sn-glycero-3-phosphocholine (MNXM734086; chebi:73858), C26H54NO7P, charge 0, SMILES CCCCCCCCCCCCCCCCCC(=O)OC[C@@H](O)COP(=O)([O-])OCC[N+](C)(C)C

The same reaction in each source database:
- Rhea 57116: 1-octadecanoyl-2-(5Z,8Z,11Z,14Z-eicosatetraenoyl)-sn-glycero-3-phosphocholine + N-(acetyl)-sphing-4-enine = 1-(5Z,8Z,11Z,14Z)-eicosatetraenoyl-N-(acetyl)-sphing-4-enine + 1-octadecanoyl-sn-glycero-3-phosphocholine
